Mir485 (MGI:MGI:3619422)
GO-CAM causal activity model. Organism: Mus musculus.

Annotated activities:
- Mir485 acts causally upstream of or within cellular response to leukemia inhibitory factor [expression pattern: PMID 20439489]